A drug

Properties:
  Formula: (C41H42N4O8)m. (C41H42N4O8)n

Efficacy:
  Antineoplastic, Photosensitizer

Diseases:
  Age-related macular degeneration

Interactions:
  DDI search

Name of this drug: Verteporfin (JAN/USP/INN)
KEGG drug D01162
Also called: Visudyne (TN)

Classification:
  Anatomical Therapeutic Chemical (ATC) classification > S SENSORY ORGANS > S01 OPHTHALMOLOGICALS > S01L OCULAR VASCULAR DISORDER AGENTS > S01LA Antineovascularisation agents > S01LA01 Verteporfin
  Therapeutic category of drugs in Japan > 1  Agents affecting nervous system and sensory organs > 13  Agents affecting sensory organs > 131  Ophthalmic agents > 1319  Others
  New drug approvals in the USA [br08319.html] > New molecular entities and new therapeutic biological products
  New drug approvals in Europe [br08329.html] > European public assessment reports (EPAR) authorised medicine
  New drug approvals in Japan [br08318.html] > Drugs with new active ingredients
  New drug approvals in the USA, Europe and Japan [br08328.html] > Approval dates by FDA, EMA and PMDA

Comment:
  Therapeutic category: 1319
  ATC code: S01LA01
  Product: D01162<JP/US>

Cross-references:
  CAS: 129497-78-5
  PubChem: 7848225
  LigandBox: D01162
  NIKKAJI: J1.023.332A
